Regulon: CPAR2_204370 regulon
Organism: Candida parapsilosis CDC317
Source: YEASTRACT+ (part 2 of 2)
Targets: 2615 genes: 0 with DNA binding evidence, 2615 with expression evidence, 0 with both
Sign: positive means that the factor raises the gene's expression
Systematic name: CPAR2_204370

MDJ1, MDR1, MGE1, MGM101, MLS1, MNP1, MNT2, MRPL4, MTP1, NAR1, NCE103, OLE1, OYE32, PCL5, PDA1, PDC11, SADH, SAPP1, SFC1, SMF12, SOU2, TPO3, UPC2, WSC1, YHM2,
ZWF1, tD(GUC)4, tK(UUU)1, tM(CAU)2, tS(AGA)1, tV(AAC)1, tY(GUA)1, ITS1, ITS2

RNA-seq analysis - WT vs TF Deletion (indirect evidence; PMID 25233198). Strain CLIB214. Condition: Grown in SD medium with 50 mM glucose at 37 ºC to and A600 of 1. Transcription factor gene deletion. Genes positively regulated (1292):
ACB1, ACO1, ALS1, ALS3, ARO3, ARO4, ASN1, ATC1, ATP1, BAT22, CPAR2_100120, CPAR2_100150, CPAR2_100280, CPAR2_100320, CPAR2_100330, CPAR2_100360, CPAR2_100400, HBT3, CPAR2_100550, CPAR2_100590, CPAR2_100610, CPAR2_100690, CPAR2_100900, CPAR2_100910, CPAR2_100920,
CPAR2_101020, CPAR2_101030, CPAR2_101040, CPAR2_101080, CPAR2_101120, CPAR2_101280, CPAR2_101400, CPAR2_101420, CPAR2_101440, CPAR2_101520, CPAR2_101560, CPAR2_101640, CPAR2_101710, CPAR2_101730, CPAR2_101830, CPAR2_101890, CPAR2_101900, CPAR2_102040, CPAR2_102230, CPAR2_102280, CPAR2_102290, CPAR2_102300, CPAR2_102310, CPAR2_102320, CPAR2_102430,
CPAR2_102750, CPAR2_102850, CPAR2_102880, CPAR2_102890, CPAR2_102960, CPAR2_102980, CPAR2_103060, CPAR2_103070, CPAR2_103130, CPAR2_103160, CPAR2_103170, CPAR2_103190, CPAR2_103220, CPAR2_103230, CPAR2_103410, CPAR2_103430, CPAR2_103440, CPAR2_103560, CPAR2_103580, CPAR2_103600, CPAR2_103620, CPAR2_103640, CPAR2_103660, CPAR2_103670, CPAR2_103690,
CPAR2_103700, CPAR2_103730, CPAR2_103780, CPAR2_103900, CPAR2_103920, CPAR2_103950, CPAR2_103970, CPAR2_104000, CPAR2_104050, CPAR2_104080, CPAR2_104120, CPAR2_104170, CPAR2_104220, CPAR2_104240, CPAR2_104260, CPAR2_104270, CPAR2_104280, CPAR2_104300, CPAR2_104320, CPAR2_104330, CPAR2_104340, CPAR2_104350, CPAR2_104370, CPAR2_104390, CPAR2_104420,
CPAR2_104480, CPAR2_104620, CPAR2_104680, CPAR2_104730, CPAR2_104750, CPAR2_104780, CPAR2_104820, CPAR2_104850, CPAR2_104860, CPAR2_104870, CPAR2_104880, CPAR2_104900, CPAR2_104910, CPAR2_104980, CPAR2_104990, CPAR2_105020, CPAR2_105080, CPAR2_105150, CPAR2_105200, CPAR2_105210, CPAR2_105240, CPAR2_105300, CPAR2_105320, CPAR2_105350, CPAR2_105370,
CPAR2_105380, CPAR2_105400, CPAR2_105410, CPAR2_105480, CPAR2_105620, CPAR2_105650, CPAR2_105670, CPAR2_105680, CPAR2_105880, CPAR2_105890, CPAR2_105970, CPAR2_105990, CPAR2_106015, CPAR2_106020, CPAR2_106090, CPAR2_106180, CPAR2_106200, CPAR2_106220, CPAR2_106240, CPAR2_106270, CPAR2_106320, CPAR2_106340, CPAR2_106350, CPAR2_106360, CPAR2_106370,
FKS1, CPAR2_106410, CPAR2_106460, CPAR2_106500, CPAR2_106560, CPAR2_106680, CPAR2_106720, CPAR2_106760, CPAR2_106820, CPAR2_106850, CPAR2_106970, CPAR2_106980, CPAR2_106990, CPAR2_107000, CPAR2_107230, CPAR2_107270, CPAR2_107320, CPAR2_107330, CPAR2_107340, CPAR2_107380, CPAR2_107390, CPAR2_107410, CPAR2_107420, CPAR2_107500, CPAR2_107510,
CPAR2_107560, CPAR2_107610, CPAR2_107620, CPAR2_107680, CPAR2_107720, CPAR2_107740, CPAR2_107750, CPAR2_107780, CPAR2_107810, CPAR2_108020, CPAR2_108050, CPAR2_108060, CPAR2_108070, CPAR2_108120, CPAR2_108200, CPAR2_108210, CPAR2_108240, CPAR2_108300, CPAR2_108410, CPAR2_108450, CPAR2_108480, CPAR2_108540, CPAR2_108580, CPAR2_108590, CPAR2_108610,
CPAR2_108630, CPAR2_108650, CPAR2_108710, CPAR2_108740, CPAR2_108760, CPAR2_108790, CPAR2_108830, CPAR2_108860, CPAR2_108890, CPAR2_108970, CPAR2_108990, CPAR2_109060, CPAR2_109150, CPAR2_109250, CPAR2_109390, CPAR2_109410, CPAR2_109440, CPAR2_109470, CPAR2_109490, CPAR2_109530, CPAR2_109550, CPAR2_109590, CPAR2_109630, PHR2, CPAR2_109680,
CPAR2_109860, CPAR2_109890, CPAR2_109930, CPAR2_109950, CPAR2_109970, CPAR2_109990, CPAR2_110010, CPAR2_110050, CPAR2_110060, CPAR2_110120, CPAR2_110130, CPAR2_110160, CPAR2_110210, CPAR2_110240, CPAR2_110290, CPAR2_110300, CPAR2_110310, CPAR2_110350, CPAR2_110390, CPAR2_110400, CPAR2_110440, CPAR2_110480, CPAR2_200020, CPAR2_200090, CPAR2_200150,
CPAR2_200180, CPAR2_200200, CPAR2_200220, CPAR2_200320, CPAR2_200330, CPAR2_200400, CPAR2_200440, CPAR2_200480, CPAR2_200490, CPAR2_200500, CPAR2_200570, CPAR2_200600, CPAR2_200640, CPAR2_200660, CPAR2_200720, CPAR2_200760, CPAR2_200910, CPAR2_200940, CPAR2_200950, CPAR2_200960, CPAR2_200990, CPAR2_201040, CPAR2_201120, CPAR2_201220, CPAR2_201300,
CPAR2_201310, CPAR2_201330, CPAR2_201340, CPAR2_201460, CPAR2_201530, CPAR2_201560, CPAR2_201610, CPAR2_201630, CPAR2_201640, CPAR2_201700, CPAR2_201750, CPAR2_201810, CPAR2_201880, CPAR2_201970, CPAR2_202070, CPAR2_202130, CPAR2_202220, CPAR2_202280, CPAR2_202310, CPAR2_202320, CPAR2_202380, CPAR2_202390, CPAR2_202460, CPAR2_202500, CPAR2_202560,
CPAR2_202580, CPAR2_202680, CPAR2_202800, CPAR2_202810, CPAR2_202860, CPAR2_202950, CPAR2_202980, CPAR2_203010, CPAR2_203050, CPAR2_203060, CPAR2_203110, CPAR2_203130, CPAR2_203160, CPAR2_203200, CPAR2_203270, CPAR2_203330, CPAR2_203340, CPAR2_203390, CPAR2_203400, CPAR2_203570, CPAR2_203630, CPAR2_203670, CPAR2_203750, CPAR2_203810, CPAR2_203830,
CPAR2_203850, CPAR2_203860, CPAR2_203900, CPAR2_203930, CPAR2_203940, CPAR2_203950, CPAR2_204000, CPAR2_204040, CPAR2_204070, CPAR2_204080, CPAR2_204130.1, CPAR2_204140, CPAR2_204160, CPAR2_204200, CPAR2_204370, CPAR2_204450, CPAR2_204600, CPAR2_204620, CPAR2_204690, CPAR2_204700, CPAR2_204760, CPAR2_204790, CPAR2_204820, CPAR2_204830, CPAR2_205060,
CPAR2_205080, CPAR2_205120, CPAR2_205130, CPAR2_205140, CPAR2_205170, CPAR2_205200, CPAR2_205220, CPAR2_205240, CPAR2_205250, CPAR2_205310, CPAR2_205330, CPAR2_205400, CPAR2_205410, CPAR2_205620, CPAR2_205650, CPAR2_205670, CPAR2_205740, CPAR2_205750, CPAR2_205800, CPAR2_205850, CPAR2_205920, CPAR2_206050, CPAR2_206060, CPAR2_206080, CPAR2_206090,
CPAR2_206120, CPAR2_206170, CPAR2_206190, CPAR2_206210, CPAR2_206220, CPAR2_206240, CPAR2_206250, CPAR2_206270, CPAR2_206290, CPAR2_206350, CPAR2_206400, CPAR2_206420, CPAR2_206430, CPAR2_206520, CPAR2_206540, CPAR2_206550, CPAR2_206610, CPAR2_206710, CPAR2_206790, CPAR2_206810, CPAR2_206860, CPAR2_206870, CPAR2_206880, CPAR2_206990, CPAR2_207030,
CPAR2_207060, CPAR2_207110, CPAR2_207120, CPAR2_207330, CPAR2_207360, CPAR2_207430, CPAR2_207440, CPAR2_207470, CPAR2_207660.1, CPAR2_207670, CPAR2_207700, CPAR2_207720, CPAR2_207780, CPAR2_207800, CPAR2_207810, CPAR2_207900, CPAR2_207920, CPAR2_207940, CPAR2_207970, CPAR2_208080, CPAR2_208120, CPAR2_208150, CPAR2_208160, CPAR2_208210, CPAR2_208220,
CPAR2_208240, CPAR2_208260, CPAR2_208280, CPAR2_208300, CPAR2_208320, CPAR2_208340, CPAR2_208350, CPAR2_208410, CPAR2_208460, CPAR2_208610, CPAR2_208630, CPAR2_208640, CPAR2_208710, CPAR2_208830, CPAR2_208860, CPAR2_208900, CPAR2_208920, CPAR2_208970, CPAR2_208990, CPAR2_209000, CPAR2_209050, CPAR2_209070, CPAR2_209240, CPAR2_209350, CPAR2_209370,
CPAR2_209450, CPAR2_209530, CPAR2_209560, CPAR2_209660, CPAR2_209690, CPAR2_209780, CPAR2_209810, CPAR2_209890, CPAR2_209970, CPAR2_210020, CPAR2_210040, CPAR2_210150, CPAR2_210160, CPAR2_210200, CPAR2_210260, CPAR2_210290, CPAR2_210300, CPAR2_210420, CPAR2_210460, CPAR2_210470, CPAR2_210530, CPAR2_210550, CPAR2_210560, CPAR2_210590, CPAR2_210620,
CPAR2_210690, CPAR2_210700, CPAR2_210710, CPAR2_210720, CPAR2_210790, CPAR2_210850, CPAR2_210880, CPAR2_210960, CPAR2_211040, CPAR2_211050, CPAR2_211060, CPAR2_211090, CPAR2_211190, CPAR2_211200, CPAR2_211210, CPAR2_211280, CPAR2_211320, CPAR2_211340, CPAR2_211380, CPAR2_211400, CPAR2_211460, CPAR2_211480, CPAR2_211500, CPAR2_211510, CPAR2_211600,
CPAR2_211670, CPAR2_211680, CPAR2_211690, CPAR2_211790, CPAR2_211840, CPAR2_211860, CPAR2_211870, CPAR2_211880, CPAR2_211890, CPAR2_211950, CPAR2_211980, CPAR2_211990, CPAR2_212000, CPAR2_212160, CPAR2_212260, CPAR2_212270, CPAR2_212330, CPAR2_212460, CPAR2_212490, CPAR2_212560, CPAR2_212570, CPAR2_212580, CPAR2_212600, CPAR2_212670, CPAR2_212680,
CPAR2_212750, CPAR2_212770, CPAR2_212840, CPAR2_212890, CPAR2_212910, CPAR2_212940, CPAR2_212990, CPAR2_213020, CPAR2_213100, CPAR2_213350, CPAR2_213410, CPAR2_213460, CPAR2_213520, CPAR2_213570, NDT80, CPAR2_213680, CPAR2_213700, CPAR2_213740, CPAR2_213800, CPAR2_213820, CPAR2_213840, CPAR2_214010, CPAR2_214030, CPAR2_214040, CPAR2_214050,
CPAR2_214070, CPAR2_300020, CPAR2_300060, CPAR2_300110, CPAR2_300180, CPAR2_300200, CPAR2_300210, CPAR2_300240, CPAR2_300250, CPAR2_300290, CPAR2_300380, CPAR2_300420, CPAR2_300430, CPAR2_300440, CPAR2_300470, CPAR2_300490, CPAR2_300560, CPAR2_300600, CPAR2_300710, CPAR2_300750, CPAR2_300810, CPAR2_300840, CPAR2_300880, CPAR2_300910, CPAR2_300950,
CPAR2_301030, CPAR2_301070, CPAR2_301080, CPAR2_301120, CPAR2_301300, CPAR2_301310, CPAR2_301320, CPAR2_301350, CPAR2_301360, CPAR2_301470, CPAR2_301520, CPAR2_301580, CPAR2_301690, CPAR2_301700, CPAR2_301780, CPAR2_301790, CPAR2_301820, CPAR2_301830, CPAR2_301860, CPAR2_301900, CPAR2_301910, CPAR2_301930, CPAR2_301940, CPAR2_302080, PHR1,
CPAR2_302160, CPAR2_302190, CPAR2_302230, CPAR2_302290, CPAR2_302350, CPAR2_302370, CPAR2_302400, CPAR2_302410, CPAR2_302480, CPAR2_302560, CPAR2_302610, CPAR2_302660, CPAR2_302690, CPAR2_302700, CPAR2_302730, CPAR2_302820, CPAR2_302850, CPAR2_302860, CPAR2_302910, CPAR2_302960, CPAR2_303080, CPAR2_303090, CPAR2_303100, CPAR2_303220, CPAR2_303370,
CPAR2_303380, CPAR2_303390, CPAR2_303420, CPAR2_303430, CPAR2_303450, CPAR2_303470, CPAR2_303570, CPAR2_303590, CPAR2_303620, CPAR2_303660, CPAR2_303690, CPAR2_303710, CPAR2_303790, CPAR2_303810, CPAR2_303820, CPAR2_303870, CPAR2_303980, CPAR2_303990, CPAR2_304020, CPAR2_304160, CPAR2_304200, CPAR2_304240, CPAR2_304250, CPAR2_304300, CPAR2_304310,
CPAR2_304320, CPAR2_304340, CPAR2_400010, CPAR2_400050, CPAR2_400110, CPAR2_400140, CPAR2_400150, CPAR2_400160, CPAR2_400170, CPAR2_400240, CPAR2_400260, CPAR2_400270, CPAR2_400280, CPAR2_400330, CPAR2_400350, CPAR2_400620, CPAR2_400640, CPAR2_400660, CPAR2_400680, CPAR2_400720, CPAR2_400750, CRH11, CPAR2_400940, CPAR2_400950, CPAR2_400980,
CPAR2_401020, CPAR2_401040, CPAR2_401080, CPAR2_401150, CPAR2_401380, CPAR2_401400, CPAR2_401410, CPAR2_401450, CPAR2_401560, CPAR2_401580, BGL2, CPAR2_401620, CPAR2_401660, CPAR2_401700, CPAR2_401750, CPAR2_401790, CPAR2_401800, CPAR2_401860, CPAR2_401880, CPAR2_401885, CPAR2_401940, CPAR2_401950, CPAR2_402050, CPAR2_402110, CPAR2_402140,
CPAR2_402180, CPAR2_402230, CPAR2_402260, CPAR2_402330, CPAR2_402580, CPAR2_402590, CPAR2_402660, CPAR2_402750, CPAR2_402810, CPAR2_402840, CPAR2_402850, CPAR2_402930, CPAR2_402970, CPAR2_403000, CPAR2_403020, CPAR2_403080, CPAR2_403190, CPAR2_403200, CPAR2_403220, CPAR2_403290, CPAR2_403500, CPAR2_403590, CPAR2_403600, CPAR2_403610, CPAR2_403620,
CPAR2_403800, CPAR2_403820, CPAR2_403950, CPAR2_403980, CPAR2_404020, CPAR2_404040, CPAR2_404060, CPAR2_404110, CPAR2_404120, CPAR2_404170, CPAR2_404220, CPAR2_404330, CPAR2_404390, CPAR2_404410, CPAR2_404440, CPAR2_404460, CPAR2_404470, CPAR2_404560, CPAR2_404590, CPAR2_404670, CPAR2_404680, CPAR2_404690, CPAR2_404710, CPAR2_404720, CPAR2_404750,
CPAR2_404760, ALS7, CPAR2_404810, CPAR2_404850, CPAR2_404890, CPAR2_404960, CPAR2_405050, CPAR2_405140, CPAR2_405200, CPAR2_405240, CPAR2_405310, CPAR2_405320, CPAR2_405330, CPAR2_405420, CPAR2_405470, CPAR2_405540, CPAR2_405590, CPAR2_405600, CPAR2_405620, CPAR2_405660, CPAR2_405670, CPAR2_405680, CPAR2_405700, CPAR2_405710, CPAR2_405730,
CPAR2_405790, CPAR2_405870, CPAR2_405950, CPAR2_406050, CPAR2_406060, CPAR2_406140, CPAR2_406150, CPAR2_406200, CPAR2_406290, CPAR2_406320, CPAR2_406410, CPAR2_406430, CPAR2_406590, CPAR2_406630, CPAR2_406640, CPAR2_406660, CPAR2_406680, CPAR2_406690, CPAR2_406730, CPAR2_406740, CPAR2_406780, CPAR2_406790, CPAR2_406880, CPAR2_406900, CPAR2_406990,
CPAR2_407000, CPAR2_407060, CPAR2_407100, CPAR2_407270, CPAR2_407320, MP65, CPAR2_407420, CPAR2_407430, CPAR2_407440, CPAR2_407470, CPAR2_407520, CPAR2_407600, CPAR2_407640, CPAR2_407660, CPAR2_407690, CPAR2_407730, CPAR2_407830, CPAR2_407840, CPAR2_407860, CPAR2_407890, CPAR2_407930, CPAR2_407940, CPAR2_407970, CPAR2_407990, CPAR2_500010,
CPAR2_500120, CPAR2_500160, CPAR2_500250, CPAR2_500300, CPAR2_500340, CPAR2_500410, CPAR2_500450, CPAR2_500460, CPAR2_500490, CPAR2_500500, CPAR2_500510, CPAR2_500630, CPAR2_500670, CPAR2_500710, CPAR2_500790, CPAR2_500830, CPAR2_500840, CPAR2_500950, CPAR2_500980, CPAR2_501070, CPAR2_501120, CPAR2_501180, CPAR2_501220, CPAR2_501290, CPAR2_501350,
CPAR2_501400, CPAR2_501470, CPAR2_501490, CPAR2_501520, CPAR2_501530, CPAR2_501540, CPAR2_501580, CPAR2_501600, CPAR2_501700, CPAR2_501710, CPAR2_501720, CPAR2_501770, CPAR2_501800, CPAR2_501810, CPAR2_501880, CPAR2_501930, CPAR2_501990, CPAR2_502000, CPAR2_502020, CPAR2_502100, CPAR2_502110, CHT22, CHT21, CHT2, CPAR2_502160,
CPAR2_502170, CPAR2_502260, CPAR2_502300, CPAR2_502340, CPAR2_502350, CPAR2_502360, CPAR2_502370, CPAR2_502380, CPAR2_502400, CPAR2_502460, CPAR2_502510, CPAR2_502550, CPAR2_502600, CPAR2_502610, CPAR2_502640, CPAR2_502650, CPAR2_502720, CPAR2_502730, CPAR2_502770, CPAR2_502800, CPAR2_502820, CPAR2_502900, CPAR2_502920, CPAR2_502930, CPAR2_502940,
CPAR2_502970, CPAR2_503030, CPAR2_503040, CPAR2_503070, CPAR2_503150, CPAR2_503160, CPAR2_503210, CPAR2_503250, CPAR2_503280, CPAR2_503340, CPAR2_503380, CPAR2_503390, CPAR2_503430, CPAR2_503460, CPAR2_503470, CPAR2_503480, CPAR2_503490, CPAR2_503620, CPAR2_503640, TOS1, CPAR2_503680, CPAR2_503750, CPAR2_503780, CPAR2_503880, CPAR2_503890,
CPAR2_503900, CPAR2_503920, CPAR2_504010, CPAR2_504030, CPAR2_504090, CPAR2_504220, CPAR2_600220, CPAR2_600230, CPAR2_600280, CPAR2_600360, CPAR2_600380, CPAR2_600460, CPAR2_600540, CPAR2_600610, CPAR2_600650, CPAR2_600670, CPAR2_600730, CPAR2_600790, CPAR2_600810, CPAR2_600970, CPAR2_600980, ARR3, CPAR2_601150, CPAR2_601250, CPAR2_601290,
CPAR2_601300, CPAR2_601330, CPAR2_601350, CPAR2_601390, CPAR2_601580, CPAR2_601590, CPAR2_601730, CPAR2_601760, CPAR2_601810, CPAR2_601830, CPAR2_601850, CPAR2_601880, CPAR2_601900, CPAR2_601940, CPAR2_601970, CPAR2_601980, CPAR2_602020, CPAR2_602100, CPAR2_602150, CPAR2_602200, CPAR2_602250, CPAR2_602260, CPAR2_602360, CPAR2_602370, CPAR2_602390,
CPAR2_602400, CPAR2_602430, CPAR2_602450, CPAR2_602500, CPAR2_602530, CPAR2_602640, CPAR2_602660, CPAR2_602670, CPAR2_602830, CPAR2_602840, CPAR2_602860, CPAR2_602970, CPAR2_603030, CPAR2_603040, CPAR2_603050, SUN41, CPAR2_603160, CPAR2_603170, CPAR2_603180, CPAR2_603200, CPAR2_603220, CPAR2_603230, CPAR2_603300, CPAR2_603320, PGA59,
CPAR2_603410, CPAR2_603420, CPAR2_603470, CPAR2_603480, CPAR2_603620, CPAR2_603630, CPAR2_603640, CPAR2_603650, CPAR2_603740, CPAR2_603780, CPAR2_603800, CPAR2_700010, CPAR2_700090, CPAR2_700280, CPAR2_700410, CPAR2_700520, CPAR2_700530, CPAR2_700650, CPAR2_700720, CPAR2_700760, CPAR2_700800, CPAR2_701020, CPAR2_701080, CPAR2_701210, CPAR2_701220,
CPAR2_701230, CPAR2_701410, CPAR2_701590, CPAR2_701630, CPAR2_701640, CPAR2_701750, CPAR2_701770, CPAR2_701860, CPAR2_701890, CPAR2_701970, CPAR2_702310, CPAR2_702460, CPAR2_702760, CPAR2_702860, CPAR2_702880, CPAR2_703110, CPAR2_703210, CPAR2_703380, CPAR2_703400, CPAR2_703610, CPAR2_703760, CPAR2_703800, CPAR2_703920, CPAR2_703950, CPAR2_704010,
CPAR2_800050, CPAR2_800060, CPAR2_800090, CPAR2_800180, CPAR2_800200, CPAR2_800240, CPAR2_800250, CPAR2_800260, CPAR2_800320, CPAR2_800360, CPAR2_800420, CPAR2_800450, CPAR2_800470, CPAR2_800550, CPAR2_800570, CPAR2_800580, CPAR2_800610, CPAR2_800660, CPAR2_800720, CPAR2_800790, CPAR2_800810, CPAR2_800830, DAL81, CPAR2_800960, CPAR2_801020,
CPAR2_801050, CPAR2_801200, CPAR2_801210, CPAR2_801280, CPAR2_801440, CPAR2_801450, CPAR2_801470, CPAR2_801540, CPAR2_801650, CPAR2_801670, CPAR2_801750, CPAR2_801760, CPAR2_801800, CPAR2_801820, CPAR2_801850, FAD3, CPAR2_801870, CPAR2_801880, CPAR2_801900, CPAR2_801970, CPAR2_801990, CPAR2_802000, CPAR2_802020, CPAR2_802030, CPAR2_802090,
CPAR2_802130, CPAR2_802140, CPAR2_802170, CPAR2_802180, CPAR2_802190, CPAR2_802300, CPAR2_802330, CPAR2_802370, CPAR2_802420, CPAR2_802430, CPAR2_802450, CPAR2_802460, CPAR2_802470, CPAR2_802480, CPAR2_802540, CPAR2_802560, CPAR2_802580, CPAR2_802590, CPAR2_802690, CPAR2_802710, CPAR2_802720, CPAR2_802780, CPAR2_802790, CPAR2_802820, CPAR2_802880,
CPAR2_802950, CPAR2_802960, CPAR2_803100, CPAR2_803110, CPAR2_803190, CPAR2_803320, CPAR2_803330, CPAR2_803340, CPAR2_803390, CPAR2_803400, CPAR2_803410, CPAR2_803430, CPAR2_803470, CPAR2_803680, CPAR2_803700, CPAR2_803730, CPAR2_803770, CPAR2_803790, CPAR2_803850, CPAR2_803860, CPAR2_803870, CPAR2_803940, CPAR2_804020, CPAR2_804040, CPAR2_804090,
CPAR2_804150, CPAR2_804170, CPAR2_804180, CPAR2_804210, CPAR2_804220, CPAR2_804250, CPAR2_804300, CPAR2_804350, CPAR2_804370, CPAR2_804430, CPAR2_804520, CPAR2_804540, CPAR2_804550, CPAR2_804640, CPAR2_804700, CPAR2_804710, CPAR2_804920, CPAR2_804990, CPAR2_805030, CPAR2_805160, CPAR2_805340, CPAR2_805390, CPAR2_805490, CPAR2_805520, CPAR2_805540,
CPAR2_805640, CPAR2_805690, CPAR2_805760, CPAR2_805830, CPAR2_805870, CPAR2_805940, CPAR2_805970, CPAR2_806110, CPAR2_806190, CPAR2_806200, CPAR2_806260, CPAR2_806390, CPAR2_806410, CPAR2_806440, CPAR2_806480, CPAR2_806590, CPAR2_806610, CPAR2_806640, CPAR2_806660, CPAR2_806690, CPAR2_806700, CPAR2_806710, CPAR2_806770, CPAR2_806820, CPAR2_806830,
CPAR2_806840, CPAR2_807050, CPAR2_807070, CPAR2_807080, CPAR2_807100, CPAR2_807120, CPAR2_807140, CPAR2_807180, CPAR2_807190, CPAR2_807200, CPAR2_807240, CPAR2_807280, CPAR2_807290, CPAR2_807320, CPAR2_807360, CPAR2_807440, CPAR2_807450, CPAR2_807480, CPAR2_807490, CPAR2_807550, CPAR2_807560, CPAR2_807660, CPAR2_807790, CPAR2_807860, CPAR2_807880,
CPAR2_807950, CPAR2_808010, CPAR2_808040, CPAR2_808150, CPAR2_808160, CPAR2_808300, CPAR2_808330, CPAR2_808340, CPAR2_808360, CPAR2_808370, CPAR2_808380, CPAR2_808420, CPAR2_808540, CPAR2_808560, CPAR2_808580, CPAR2_808610, CPAR2_808630, CPAR2_808650, CPAR2_808680, CPAR2_808690, CPAR2_808710, CPAR2_808720, CPAR2_808790, PLB51, CPAR2_809020,
CPAR2_809060, CPH1, DAC1, DAG7, ECM331, FAV1, GAL10, GAL102, GAL7, GAP2, HGC1, HGT10, HOM3, ILS1, ILV5, KAR2, LIP1, LSC1, LYS2, MIP1, MIS12, MRPL6, NAG4, PCL1, PDI1,
PGA6, PGA62, PLB3, PMA1, RBT1, ROD1, RPO21, SAP7, SAPP2, SER1, SER33, SUP35, THR1, TRP5, VID27, YWP1, tG(GCC)2
